MNXR171551: reaction in the MetaNetX namespace

Reaction: (E)-hept-2-enal (MNXM169273) + NADP(+) (MNXM5) + H2O (WATER) = 2 H(+) (MNXM1) + (E)-hept-2-enoate (MNXM734617) + NADPH (MNXM738702)
Mass and charge balanced.

The same reaction in each source database:
- Rhea 60720: (E)-hept-2-enal + NADP(+) + H2O = (E)-hept-2-enoate + NADPH + 2 H(+)
